# aspartate transaminase (Aspartate aminotransferase, mitochondrial, AAT1, UniProt Q01802)

Organism: Saccharomyces cerevisiae S288C
EC: 2.6.1.1
Copies in the complex: 2

## Reactions catalysed
L-Glutamic acid + Oxalacetic acid => L-Aspartic acid + Oxoglutaric acid
L-Aspartic acid + Oxoglutaric acid => Oxalacetic acid + L-Glutamic acid

## Function
Plays a key role in amino acid metabolism. Important for metabolite exchange between mitochondria and cytosol (By similarity).